# mcaS

Organism: Escherichia coli K-12 MG1655
Source: sRNATarBase 3

Activated targets (1):
- flhD, DNA-binding transcriptional dual regulator FlhD: mRNA target, target positions -77..-86, -52..-61; sRNA positions 11..20, 69..77

Repressed targets (1):
- csgD, DNA-binding transcriptional dual regulator CsgD: mRNA target, target positions -81..-96; sRNA positions 40..55

Targets with no stated sign (1):
- csrA, carbon storage regulator: Protein target

Regulator gene: ncRNA
